EC 6.2.1.74: 3-amino-5-hydroxybenzoate--[acyl-carrier protein] ligase

Class: Ligases (EC 6.-.-.-) > Forming carbon-sulfur bonds (EC 6.2.-.-) > Acid--thiol ligases (EC 6.2.1.-)
Reaction catalysed:
- 3-amino-5-hydroxybenzoate + holo-[aryl-carrier protein] + ATP = 3-amino-5-hydroxybenzoyl-[aryl-carrier protein] + AMP + diphosphate
Rhea reactions: 3-amino-5-hydroxybenzoate + holo-[aryl-carrier protein] + ATP = 3-amino-5-hydroxybenzoyl-[aryl-carrier protein] + AMP + diphosphate (RHEA:62504)
Comments:
- During the biosynthesis of most ansamycin antibiotics such as rifamycins, streptovaricins, naphthomycins, and chaxamycins, the activity is catalyzed by the loading domain of the respective polyketide synthase (PKS), which transfers the substrate to the acyl-carrier protein domain of the first extension module of the PKS.
- During the biosynthesis of the mitomycins the reaction is catalyzed by the MitE protein, which transfers the substrate to a dedicated acyl-carrier protein (MmcB).
